Automatic matches of the figure's words to Homo sapiens gene names (unchecked): CUEDC2, HDAC1, SP1, HDAC2
Automatic matches of the figure's words to Mus musculus gene names (unchecked): Rip, Cuedc2, Hdac1, Sp1, Hdac2

Caption: Schematic model of specific KDAC targeting through pharmaco-logic modulation of its regulatory pathway. Example shown is postulated from the depletion of HDAC1 following cell treatment with the proinflam-matory cytokine TNFa.
Paper: Lysine Deacetylase (KDAC) Regulatory Pathways: an Alternative Approach to Selective Modulation. Michael W. Van Dyke. ChemMedChem. ;9(3):511-522. PMC4105970, F5
Pathway figure: Schematic model of specific KDAC targeting through pharmaco-logic modulation of its regulatory pathway
